Chelating Agents (part 3 of 3)
Homo sapiens, Comparative Toxicogenomics Database, MeSH D002614

- [Chelating Agents binds to Copper] which results in increased expression of PPM1D mRNA (PMID 30911355)
- [Chelating Agents binds to Copper] which results in increased expression of PPP2CA mRNA (PMID 30911355)
- [Chelating Agents binds to Copper] which results in increased expression of PPP2CB mRNA (PMID 30911355)
- [Chelating Agents binds to Copper] which results in decreased expression of PPP2R1A mRNA (PMID 30911355)
- [Chelating Agents binds to Copper] which results in decreased expression of PPP2R1B mRNA (PMID 30911355)
- [Chelating Agents binds to Copper] which results in increased expression of PPP2R2A mRNA (PMID 30911355)
- [Chelating Agents binds to Copper] which results in increased expression of PPP2R2B mRNA (PMID 30911355)
- [Chelating Agents binds to Copper] which results in increased expression of PPP2R2C mRNA (PMID 30911355)
- [Chelating Agents binds to Copper] which results in increased expression of PPP2R2D mRNA (PMID 30911355)
- [Chelating Agents binds to Copper] which results in increased expression of PPP2R3A mRNA (PMID 30911355)
- [Chelating Agents binds to Copper] which results in increased expression of PPP2R3C mRNA (PMID 30911355)
- [Chelating Agents binds to Copper] which results in increased expression of PPP2R5A mRNA (PMID 30911355)
- [Chelating Agents binds to Copper] which results in increased expression of PPP2R5B mRNA (PMID 30911355)
- [Chelating Agents binds to Copper] which results in decreased expression of PPP2R5C mRNA (PMID 30911355)
- [Chelating Agents binds to Copper] which results in decreased expression of PPP2R5D mRNA (PMID 30911355)
- [Chelating Agents binds to Copper] which results in decreased expression of PPP3CA mRNA (PMID 30911355)
- [Chelating Agents binds to Copper] which results in increased expression of PPP3CC mRNA (PMID 30911355)
- [Chelating Agents binds to Copper] which results in increased expression of PPP3R1 mRNA (PMID 30911355)
- [Chelating Agents binds to Copper] which results in decreased expression of PPP5C mRNA (PMID 30911355)
- [Chelating Agents binds to Copper] which results in increased expression of PRKAA1 mRNA (PMID 30911355)
- [Chelating Agents binds to Copper] which results in increased expression of PRKAA2 mRNA (PMID 30911355)
- [Chelating Agents binds to Copper] which results in decreased expression of PRKCB mRNA (PMID 30911355)
- [Chelating Agents binds to Copper] which results in increased expression of PRKCG mRNA (PMID 30911355)
- [Chelating Agents binds to Copper] which results in decreased expression of PRKCQ mRNA (PMID 30911355)
- [Chelating Agents binds to Copper] which results in decreased expression of PRKDC mRNA (PMID 30911355)
- [Chelating Agents binds to Copper] which results in decreased expression of PRPS1 mRNA (PMID 31162603)
- [Chelating Agents binds to Copper] which results in increased expression of PSAT1 mRNA (PMID 30911355)
- [Chelating Agents binds to Copper] which results in increased expression of PTCH1 mRNA (PMID 30911355)
- [Chelating Agents binds to Copper] which results in increased expression of PTEN mRNA (PMID 30911355)
- [Chelating Agents binds to Copper] which affects the expression of PTGS2 mRNA (PMID 30911355)
- [Chelating Agents binds to Copper] which results in increased expression of PTK2 mRNA (PMID 30911355)
- [Chelating Agents binds to Copper] which results in increased expression of PTPN13 mRNA (PMID 30911355)
- [Chelating Agents binds to Copper] which results in increased expression of PTPRR mRNA (PMID 30911355)
- [Chelating Agents binds to Copper] which results in decreased expression of PTTG1 mRNA (PMID 30911355)
- [Chelating Agents binds to Copper] which results in decreased expression of RAB35 mRNA (PMID 31162603)
- [Chelating Agents binds to Copper] which results in increased expression of RAC1 mRNA (PMID 30911355)
- [Chelating Agents binds to Copper] which results in decreased expression of RAC2 mRNA (PMID 30911355)
- [Chelating Agents binds to Copper] which results in decreased expression of RAC3 mRNA (PMID 30911355)
- [Chelating Agents binds to Copper] which results in increased expression of RAD21 mRNA (PMID 30911355)
- [Chelating Agents binds to Copper] which results in increased expression of RAF1 mRNA (PMID 30911355)
- [Chelating Agents binds to Copper] which results in increased expression of RALGDS mRNA (PMID 30911355)
- [Chelating Agents binds to Copper] which results in increased expression of RAP1B mRNA (PMID 30911355)
- [Chelating Agents binds to Copper] which results in increased expression of RAPGEF1 mRNA (PMID 31162603)
- [Chelating Agents binds to Copper] which results in increased expression of RAPGEF2 mRNA (PMID 30911355)
- [Chelating Agents binds to Copper] which results in increased expression of RARA mRNA (PMID 30911355)
- [Chelating Agents binds to Copper] which results in decreased expression of RARB mRNA (PMID 30911355)
- [Chelating Agents binds to Copper] which results in increased expression of RASA2 mRNA (PMID 30911355)
- [Chelating Agents binds to Copper] which results in decreased expression of RASGRF2 mRNA (PMID 30911355)
- [Chelating Agents binds to Copper] which results in decreased expression of RASGRP3 mRNA (PMID 30911355)
- [Chelating Agents binds to Copper] which results in increased expression of RB1 mRNA (PMID 30911355)
- [Chelating Agents binds to Copper] which results in increased expression of RBL1 mRNA (PMID 30911355)
- [Chelating Agents binds to Copper] which results in decreased expression of RBX1 mRNA (PMID 30911355)
- [Chelating Agents binds to Copper] which results in increased expression of RCHY1 mRNA (PMID 30911355)
- [Chelating Agents binds to Copper] which results in decreased expression of RELA protein modified form (PMID 30911355)
- [Chelating Agents binds to Copper] which results in decreased phosphorylation of RELA protein (PMID 30911355)
- [Chelating Agents binds to Copper] which results in increased expression of RELA mRNA (PMID 30911355)
- [Chelating Agents binds to Copper] which results in increased expression of RELB mRNA (PMID 30911355)
- [Chelating Agents binds to Copper] which results in increased expression of RFWD2 mRNA (PMID 30911355)
- [Chelating Agents binds to Copper] which results in increased expression of RHEB mRNA (PMID 30911355)
- [Chelating Agents binds to Copper] which affects the expression of RIGI mRNA (PMID 30911355)
- [Chelating Agents binds to Copper] which results in increased expression of RIPK1 mRNA (PMID 30911355)
- [Chelating Agents binds to Copper] which results in decreased expression of RPS6KA1 mRNA (PMID 30911355)
- [Chelating Agents binds to Copper] which results in increased expression of RPS6KA3 mRNA (PMID 30911355)
- [Chelating Agents binds to Copper] which results in decreased expression of RPS6KA4 mRNA (PMID 30911355)
- [Chelating Agents binds to Copper] which results in increased expression of RPS6KA5 mRNA (PMID 30911355)
- [Chelating Agents binds to Copper] which results in increased expression of RPS6KA6 mRNA (PMID 30911355)
- [Chelating Agents binds to Copper] which results in increased expression of RPS6KB1 mRNA (PMID 30911355)
- [Chelating Agents binds to Copper] which results in decreased expression of RPS6KB2 mRNA (PMID 30911355)
- [Chelating Agents binds to Copper] which results in decreased expression of RPTOR mRNA (PMID 30911355)
- [Chelating Agents binds to Copper] which results in increased expression of RRAS mRNA (PMID 30911355)
- [Chelating Agents binds to Copper] which results in increased expression of RRAS2 mRNA (PMID 30911355)
- [Chelating Agents binds to Copper] which results in increased expression of RRM2 mRNA (PMID 30911355)
- [Chelating Agents binds to Copper] which results in increased expression of RRM2B mRNA (PMID 30911355)
- [Chelating Agents binds to Copper] which results in increased expression of RUNX1 mRNA (PMID 30911355, 31162603)
- [Chelating Agents binds to Copper] which results in decreased expression of RXRA mRNA (PMID 30911355)
- [Chelating Agents binds to Copper] which results in decreased expression of SEPTIN4 mRNA (PMID 30911355)
- [Chelating Agents binds to Copper] which results in increased expression of SERPINB5 mRNA (PMID 30911355)
- [Chelating Agents binds to Copper] which results in increased expression of SERPINE1 mRNA (PMID 30911355)
- [Chelating Agents binds to Copper] which results in increased expression of SESN2 mRNA (PMID 30911355)
- [Chelating Agents binds to Copper] which results in increased expression of SESN3 mRNA (PMID 30911355)
- [Chelating Agents binds to Copper] which affects the expression of SFN mRNA (PMID 30911355)
- [Chelating Agents binds to Copper] which results in increased expression of SGK1 mRNA (PMID 30911355)
- [Chelating Agents binds to Copper] which results in decreased expression of SHISA5 mRNA (PMID 30911355)
- [Chelating Agents binds to Copper] which results in increased expression of SIAH1 mRNA (PMID 30911355)
- [Chelating Agents binds to Copper] which results in decreased expression of SKP2 mRNA (PMID 30911355)
- [Chelating Agents binds to Copper] which results in increased expression of SLC2A1 mRNA (PMID 30911355)
- [Chelating Agents binds to Copper] which results in increased expression of SLC7A11 mRNA (PMID 30911355)
- [Chelating Agents binds to Copper] which results in increased expression of SMAD2 mRNA (PMID 30911355)
- [Chelating Agents binds to Copper] which results in increased expression of SMAD3 mRNA (PMID 30911355)
- [Chelating Agents binds to Copper] which results in increased expression of SMAD4 mRNA (PMID 30911355)
- [Chelating Agents binds to Copper] which results in decreased expression of SMARCA4 mRNA (PMID 31162603)
- [Chelating Agents binds to Copper] which results in increased expression of SMC1A mRNA (PMID 30911355)
- [Chelating Agents binds to Copper] which results in increased expression of SMPD1 mRNA (PMID 31162603)
- [Chelating Agents binds to Copper] which results in increased expression of SOCS7 mRNA (PMID 31162603)
- [Chelating Agents binds to Copper] inhibits the reaction [SOD1 protein binds to Oligodeoxyribonucleotides] (PMID 31162603)
- [Chelating Agents binds to Copper] which affects the activity of SOD1 protein (PMID 31162603)
- [[Chelating Agents binds to Copper] which affects the activity of SOD1 protein] which results in decreased abundance of Hydrogen Peroxide (PMID 31162603)
- [[Chelating Agents binds to Copper] which affects the activity of SOD1 protein] which results in increased abundance of Superoxides (PMID 31162603)
- [Chelating Agents binds to Copper] which results in decreased activity of SOD1 protein (PMID 30911355)
- [Chelating Agents binds to Copper] which results in increased expression of SORL1 mRNA (PMID 31162603)
- [Chelating Agents binds to Copper] which results in increased expression of SOS1 mRNA (PMID 30911355)
- [Chelating Agents binds to Copper] which results in increased expression of SOS2 mRNA (PMID 30911355)
- [Chelating Agents binds to Copper] which results in increased expression of SPTAN1 mRNA (PMID 30911355)
- [Chelating Agents binds to Copper] which results in increased expression of SQSTM1 mRNA (PMID 30911355)
- [Chelating Agents binds to Copper] which results in decreased expression of SRF mRNA (PMID 30911355)
- [Chelating Agents binds to Copper] which results in decreased expression of SRRT mRNA (PMID 31162603)
- [Chelating Agents binds to Copper] which results in increased expression of STAG2 mRNA (PMID 30911355)
- [Chelating Agents binds to Copper] which results in decreased expression of STAT1 mRNA (PMID 30911355)
- [Chelating Agents binds to Copper] which results in decreased expression of STAT2 mRNA (PMID 30911355)
- [Chelating Agents binds to Copper] which results in decreased expression of STEAP3 mRNA (PMID 30911355)
- [Chelating Agents binds to Copper] which results in increased expression of STK24 mRNA (PMID 31162603)
- [Chelating Agents binds to Copper] which results in increased expression of STK4 mRNA (PMID 30911355)
- [Chelating Agents binds to Copper] which results in decreased expression of STMN1 mRNA (PMID 30911355)
- [Chelating Agents binds to Copper] which results in increased expression of SYK mRNA (PMID 30911355)
- [Chelating Agents binds to Copper] which results in decreased expression of TAB1 mRNA (PMID 30911355)
- [Chelating Agents binds to Copper] which results in increased expression of TAB2 mRNA (PMID 30911355)
- [Chelating Agents binds to Copper] which results in increased expression of TAB3 mRNA (PMID 30911355)
- [Chelating Agents binds to Copper] which results in increased expression of TAOK1 mRNA (PMID 30911355)
- [Chelating Agents binds to Copper] which results in decreased expression of TAOK2 mRNA (PMID 30911355)
- [Chelating Agents binds to Copper] which results in increased expression of TCF7 mRNA (PMID 30911355)
- [Chelating Agents binds to Copper] which results in decreased expression of TCF7L2 mRNA (PMID 30911355)
- [Chelating Agents binds to Copper] which results in increased expression of TGFA mRNA (PMID 30911355)
- [Chelating Agents binds to Copper] which results in decreased expression of TGFB2 mRNA (PMID 30911355)
- [Chelating Agents binds to Copper] which results in decreased expression of TGFB3 mRNA (PMID 30911355)
- [Chelating Agents binds to Copper] which results in increased expression of TGFBR1 mRNA (PMID 30911355)
- [Chelating Agents binds to Copper] which results in increased expression of TGFBR2 mRNA (PMID 30911355)
- [Chelating Agents binds to Copper] which affects the expression of THBS1 mRNA (PMID 30911355)
- [Chelating Agents binds to Copper] which results in increased expression of THBS3 mRNA (PMID 30911355)
- [Chelating Agents binds to Copper] which results in decreased expression of THEM4 mRNA (PMID 30911355)
- [Chelating Agents binds to Copper] which results in increased expression of TICAM1 mRNA (PMID 30911355)
- [Chelating Agents binds to Copper] which results in increased expression of TIRAP mRNA (PMID 30911355)
- [Chelating Agents binds to Copper] which results in increased expression of TLR2 mRNA (PMID 30911355)
- [Chelating Agents binds to Copper] which affects the expression of TNC mRNA (PMID 30911355)
- [Chelating Agents binds to Copper] which affects the expression of TNFAIP3 mRNA (PMID 30911355)
- [Chelating Agents binds to Copper] which results in increased expression of TNFRSF10A mRNA (PMID 30911355)
- [Chelating Agents binds to Copper] which results in increased expression of TNFRSF10B mRNA (PMID 30911355)
- [Chelating Agents binds to Copper] which results in increased expression of TNFRSF10D mRNA (PMID 30911355)
- [Chelating Agents binds to Copper] which results in increased expression of TNFRSF11A mRNA (PMID 30911355)
- [Chelating Agents binds to Copper] which affects the expression of TNFRSF1A mRNA (PMID 30911355)
- [Chelating Agents binds to Copper] which results in decreased expression of TNFSF10 mRNA (PMID 30911355)
- [Chelating Agents binds to Copper] which results in increased expression of TP53 mRNA (PMID 30911355)
- [Chelating Agents binds to Copper] which results in increased expression of TP53 protein (PMID 30911355)
- [Chelating Agents binds to Copper] which results in decreased expression of TPM3 mRNA (PMID 30911355)
- [Chelating Agents binds to Copper] which results in decreased expression of TPR mRNA (PMID 30911355)
- [Chelating Agents binds to Copper] which results in increased expression of TRADD mRNA (PMID 30911355)
- [Chelating Agents binds to Copper] which results in increased expression of TRAF1 mRNA (PMID 30911355)
- [Chelating Agents binds to Copper] which results in increased expression of TRAF3 mRNA (PMID 30911355)
- [Chelating Agents binds to Copper] which results in increased expression of TRAF6 mRNA (PMID 30911355)
- [Chelating Agents binds to Copper] which results in decreased expression of TRAPPC9 mRNA (PMID 31162603)
- [Chelating Agents binds to Copper] which affects the expression of TRIM25 mRNA (PMID 30911355)
- [Chelating Agents binds to Copper] which results in decreased expression of TSC2 mRNA (PMID 30911355)
- [Chelating Agents binds to Copper] which results in increased expression of TUBA1A mRNA (PMID 30911355)
- [Chelating Agents binds to Copper] which results in decreased expression of TUBA1B mRNA (PMID 30911355)
- [Chelating Agents binds to Copper] which results in decreased expression of TUBA1C mRNA (PMID 30911355)
- [Chelating Agents binds to Copper] which results in decreased expression of TUBA4A mRNA (PMID 30911355)
- [Chelating Agents binds to Copper] which results in increased expression of TUBA4A mRNA (PMID 30911355)
- [Chelating Agents binds to Copper] which results in increased expression of TWSG1 mRNA (PMID 31162603)
- [Chelating Agents binds to Copper] which results in increased expression of TXNRD1 mRNA (PMID 30911355)
- [Chelating Agents binds to Copper] which results in increased expression of VEGFA mRNA (PMID 30911355)
- [Chelating Agents binds to Copper] which results in increased expression of VEGFC mRNA (PMID 30911355)
- [Chelating Agents binds to Copper] which results in increased expression of VHL mRNA (PMID 30911355)
- [Chelating Agents binds to Copper] which results in decreased expression of WDR1 mRNA (PMID 31162603)
- [Chelating Agents binds to Copper] which results in decreased expression of WDR81 mRNA (PMID 31162603)
- [Chelating Agents binds to Copper] which affects the expression of WEE1 mRNA (PMID 30911355)
- [Chelating Agents binds to Copper] which results in decreased expression of WNT10B mRNA (PMID 30911355)
- [Chelating Agents binds to Copper] which results in increased expression of WNT11 mRNA (PMID 30911355)
- [Chelating Agents binds to Copper] which results in decreased expression of WNT16 mRNA (PMID 30911355)
- [Chelating Agents binds to Copper] which results in increased expression of WNT5A mRNA (PMID 30911355, 31162603)
- [Chelating Agents binds to Copper] which results in increased expression of WNT7A mRNA (PMID 30911355)
- [Chelating Agents binds to Copper] which results in increased expression of WNT7B mRNA (PMID 30911355, 31162603)
- [Chelating Agents binds to Copper] which results in increased expression of WNT9A mRNA (PMID 30911355)
- [Chelating Agents binds to Copper] which results in increased expression of XIAP mRNA (PMID 30911355)
- [Chelating Agents binds to Copper] which results in decreased expression of YWHAE mRNA (PMID 30911355)
- [Chelating Agents binds to Copper] which results in increased expression of YWHAG mRNA (PMID 30911355)
- [Chelating Agents binds to Copper] which results in increased expression of YWHAH mRNA (PMID 30911355)
- [Chelating Agents binds to Copper] which results in increased expression of YWHAQ mRNA (PMID 30911355)
- [Chelating Agents binds to Copper] which results in decreased expression of YWHAZ mRNA (PMID 30911355)
- [Chelating Agents binds to Copper] which results in increased expression of ZBTB17 mRNA (PMID 30911355)
- [Chelating Agents binds to Copper] which results in increased expression of ZMAT3 mRNA (PMID 30911355)

Effects on cell and tissue processes:
- [Chelating Agents binds to Copper] inhibits the reaction [U 0126 results in increased activation of protein kinase B activity], in HeLa Cells (PMID 30911355)
- [Chelating Agents binds to Copper] which results in decreased activation of protein kinase B activity, in HeLa Cells (PMID 30911355)
- [Chelating Agents binds to Copper] which results in increased negative regulation of cell population proliferation, in HeLa Cells (PMID 30911355)
- [Chelating Agents binds to Copper] which results in increased negative regulation of cell population proliferation, in Prostate, Cell Line, Tumor (PMID 30911355)
- [[Chelating Agents binds to Copper] which affects the activity of SOD1 protein] which results in increased negative regulation of DNA binding, in HeLa Cells (PMID 31162603)
- [Chelating Agents binds to Copper] which results in increased negative regulation of ERK1 and ERK2 cascade, in HeLa Cells (PMID 30911355)
- [[Chelating Agents binds to Copper] which affects the activity of SOD1 protein] which results in increased negative regulation of oxidoreductase activity, in HeLa Cells (PMID 31162603)
- [[[Chelating Agents binds to Copper] which affects the activity of SOD1 protein] which results in decreased abundance of Hydrogen Peroxide] which results in increased negative regulation of protein localization to nucleus, in HeLa Cells (PMID 31162603)
- [[[[Chelating Agents binds to Copper] which affects the activity of SOD1 protein] which results in decreased abundance of Hydrogen Peroxide] which results in increased negative regulation of protein localization to nucleus] which affects the localization of SOD1 protein, in HeLa Cells (PMID 31162603)
- [Chelating Agents binds to Copper] which results in increased negative regulation of superoxide dismutase activity, in HeLa Cells (PMID 30911355)
- [Chelating Agents binds to Copper] which results in increased negative regulation of superoxide dismutase activity, in Prostate, Cell Line, Tumor (PMID 30911355)
- [Chelating Agents binds to Copper] which results in increased negative regulation of superoxide dismutase activity, in Prostate, Cell Line, Transformed (PMID 30911355)
- [[Chelating Agents binds to Copper] which results in increased negative regulation of superoxide dismutase activity] which results in decreased abundance of Hydrogen Peroxide, in Prostate, Cell Line, Tumor (PMID 30911355)
- [[Chelating Agents binds to Copper] which results in increased negative regulation of superoxide dismutase activity] which results in decreased abundance of Hydrogen Peroxide, in Prostate, Cell Line, Transformed (PMID 30911355)
- [[Chelating Agents binds to Copper] which results in increased negative regulation of superoxide dismutase activity] which results in increased abundance of Peroxynitrous Acid, in HeLa Cells (PMID 30911355)
- [[Chelating Agents binds to Copper] which results in increased negative regulation of superoxide dismutase activity] which results in increased abundance of Superoxides, in Prostate, Cell Line, Tumor (PMID 30911355)
- [[Chelating Agents binds to Copper] which results in increased negative regulation of superoxide dismutase activity] which results in increased abundance of Superoxides, in Prostate, Cell Line, Transformed (PMID 30911355)
- omega-N-Methylarginine inhibits the reaction [[[Chelating Agents binds to Copper] which results in increased negative regulation of superoxide dismutase activity] which results in increased abundance of Peroxynitrous Acid], in HeLa Cells (PMID 30911355)
- [Chelating Agents binds to Copper] which results in increased positive regulation of apoptotic DNA fragmentation, in HeLa Cells (PMID 30911355)
- [Chelating Agents binds to Copper] which results in increased positive regulation of apoptotic process, in Prostate, Cell Line, Tumor (PMID 30911355)
- [Chelating Agents binds to Copper] inhibits the reaction [2-(4-morpholinyl)-8-phenyl-4H-1-benzopyran-4-one results in increased positive regulation of ERK1 and ERK2 cascade], in HeLa Cells (PMID 30911355)
- [[Chelating Agents binds to Copper] which affects the activity of SOD1 protein] which results in increased positive regulation of transcription regulatory region DNA binding, in HeLa Cells (PMID 31162603)
- [Chelating Agents binds to Copper] which results in increased regulation of cell cycle, in HeLa Cells (PMID 30911355)
- [Chelating Agents binds to Copper] which results in increased regulation of cell cycle, in Prostate, Cell Line, Tumor (PMID 30911355)
